MicroRNAs Are Involved in Regulating Plant Development and Stress Response through Fine-Tuning of TIR1/AFB-Dependent Auxin Signaling
MicroRNAs Are Involved in Regulating Plant Development and Stress Response through Fine-Tuning of TIR1/AFB-Dependent Auxin Signaling. Pan Luo, et al. Int J Mol Sci. 2022 Jan;23(1):510. PMC8745101, F1

Overview of miRNA-mediated regulatory modules of plant growth and development in Arabidopsis and rice. (A–G) summary of the molecular connections between specific miRNAs and components of the auxin signaling pathway: (A) miR160 and miR167; (B) miR390; (C) miR393; (D) miR164; (E) miR847; (F) miR156, and (G) miR165 and miR166. Abbreviation: TIR1, Transport Inhibitor Response 1; AFB, Auxin F-box Protein; ARF, Auxin Response Factor; LEC2, Leafy Cotyledon 2; AUX/IAA, Auxin/Indole Acetic Acid; ABI3, ABA Insensitive 3; AUX3, Auxin Resistant 3; GH3, Gretchen Hagen 3; TAS3, Trans-Acting SiRNA 3; tasiARF, trans-acting small interfering ARF; TCP3, Teosinte branched/Cycloidea/PCF Transcription Factor 3; SAUR, Small Auxin-Up RNA; CUC, Cup-Shaped Cotyledon; NAC, NAC Domain-Containing protein; EIN2, Ethylene Insensitive 2; AXR1/2, Auxin Resistant 1/2; NH4+, ammonium; NO3−, nitrite; Gln, glutamine; siTAAR, small interfering RNA of AFB2/3; SPL7, Squamosal Promoter binding protein-Like 7; PHB/PHV, PHABULOSA/PHAVOLUTA; YUC, Flavin-binding monooxygenase family protein.

Text mining of the figure suggests these Homo sapiens genes: ARF6, ARF3, ARF4
